# 4-Chlorochalcone
KEGG compound C14585
Also called: 3-(4-Chlorophenyl)-1-phenyl-2-propen-1-one

[Properties]
  Formula: C15H11ClO
  Exact mass: 242.0498
  Mol weight: 242.7002

[Classification]
  Lipids > PK  Polyketides > PK12 Flavonoids > PK1212 Chalcones and dihydrochalcones

[Cross-references]
  CAS: 956-04-7
  PubChem: 17395585
  ChEBI: 34398
  NIKKAJI: J39.611G
